Reaction catalysed:
- 4-amino-4-deoxychorismate = 4-aminobenzoate + pyruvate + H(+)
Rhea reactions: 4-amino-4-deoxychorismate = 4-aminobenzoate + pyruvate + H(+) (RHEA:16201)
Cofactors recorded on its proteins: pyridoxal 5'-phosphate (8)
Pathways recorded on its proteins:
- Cofactor biosynthesis; tetrahydrofolate biosynthesis; 4-aminobenzoate from chorismate (8)
- Cell wall biogenesis; peptidoglycan biosynthesis (1)

Swiss-Prot proteins (8 in 8 organisms):
- Arabidopsis thaliana (Mouse-ear cress): DAAT (Q8L493)
- Bacillus subtilis (strain 168): pabC (P28821)
- Escherichia coli (strain K12): pabC (P28305)
- Mycobacterium tuberculosis (strain ATCC 25618 / H37Rv): Rv0812 (Q79FW0)
- Saccharomyces cerevisiae (strain ATCC 204508 / S288c) (Baker's yeast): ABZ2 (Q03266)
- Schizosaccharomyces pombe (strain 972 / ATCC 24843) (Fission yeast): SPBC19G7.02 (O42951)
- Vibrio cholerae serotype O1 (strain ATCC 39315 / El Tor Inaba N16961): pabC (Q9KQI0)
- Vibrio harveyi (Beneckea harveyi): pabC (Q56693)

This is EC 4.1.3.38, aminodeoxychorismate lyase.
Other names: 4-amino-4-deoxychorismate lyase; 4-amino-4-deoxychorismate pyruvate-lyase; ADC lyase; enzyme X
Class: Lyases (EC 4.-.-.-) > Carbon-carbon lyases (EC 4.1.-.-) > Oxo-acid-lyases (EC 4.1.3.-)
Comments:
- Forms part of the folate biosynthesis pathway.
- Acts on 4-amino-4-deoxychorismate, the product of EC 2.6.1.85, to form p-aminobenzoate.
